Source: MiMeDB, the Microbial Metabolites Database

## Reactions (main precursor => main product)
CL(16:0/14:0/16:0/14:0) => 2-MLCL(16:0/0:0/16:0/14:0); enzyme: Cardiolipin-specific deacylase 1, mitochondrial; found in 2 microbes, among them Saccharomyces cerevisiae, Schizosaccharomyces pombe; source RHEA
CL(16:0/14:0/16:1(9Z)/14:0) => 2-MLCL(16:0/0:0/16:1(9Z)/14:0); enzyme: Cardiolipin-specific deacylase 1, mitochondrial; found in 2 microbes, among them Saccharomyces cerevisiae, Schizosaccharomyces pombe; source RHEA
CL(16:0/14:0/16:1(9Z)/16:1(9Z)) => 2-MLCL(16:0/0:0/16:1(9Z)/16:1(9Z)); enzyme: Cardiolipin-specific deacylase 1, mitochondrial; found in 2 microbes, among them Saccharomyces cerevisiae, Schizosaccharomyces pombe; source RHEA
CL(16:0/14:0/17:0cycw7c/17:0cycw7c) => 2-MLCL(16:0/14:0/17:0cycw7c/0:0); enzyme: Cardiolipin-specific deacylase 1, mitochondrial; found in 2 microbes, among them Saccharomyces cerevisiae, Schizosaccharomyces pombe; source RHEA
CL(16:0/14:0/18:1(9Z)/14:0) => 2-MLCL(16:0/0:0/18:1(9Z)/14:0); enzyme: Cardiolipin-specific deacylase 1, mitochondrial; found in 2 microbes, among them Saccharomyces cerevisiae, Schizosaccharomyces pombe; source RHEA
CL(16:0/14:0/18:1(9Z)/18:1(9Z)) => 2-MLCL(16:0/0:0/18:1(9Z)/18:1(9Z)); enzyme: Cardiolipin-specific deacylase 1, mitochondrial; found in 2 microbes, among them Saccharomyces cerevisiae, Schizosaccharomyces pombe; source RHEA
CL(16:0/14:0/19:0cycv8c/14:0) => 2-MLCL(16:0/14:0/19:0cycv8c/0:0); enzyme: Cardiolipin-specific deacylase 1, mitochondrial; found in 2 microbes, among them Saccharomyces cerevisiae, Schizosaccharomyces pombe; source RHEA
CL(16:0/14:0/19:0cycv8c/19:0cycv8c) => 2-MLCL(16:0/14:0/19:0cycv8c/0:0); enzyme: Cardiolipin-specific deacylase 1, mitochondrial; found in 2 microbes, among them Saccharomyces cerevisiae, Schizosaccharomyces pombe; source RHEA
CL(16:0/15:0/16:0/15:0) => 2-MLCL(16:0/0:0/16:0/15:0); enzyme: Cardiolipin-specific deacylase 1, mitochondrial; found in 2 microbes, among them Saccharomyces cerevisiae, Schizosaccharomyces pombe; source RHEA
CL(16:0/15:0cyclo/14:0/15:0cyclo) => 2-MLCL(16:0/15:0cyclo/14:0/0:0); enzyme: Cardiolipin-specific deacylase 1, mitochondrial; found in 2 microbes, among them Saccharomyces cerevisiae, Schizosaccharomyces pombe; source RHEA
CL(16:0/15:0cyclo/15:0cyclo/14:0) => 2-MLCL(16:0/15:0cyclo/15:0cyclo/0:0); enzyme: Cardiolipin-specific deacylase 1, mitochondrial; found in 2 microbes, among them Saccharomyces cerevisiae, Schizosaccharomyces pombe; source RHEA
CL(16:0/15:0cyclo/15:0cyclo/16:1(9Z)) => 2-MLCL(16:0/15:0cyclo/15:0cyclo/0:0); enzyme: Cardiolipin-specific deacylase 1, mitochondrial; found in 2 microbes, among them Saccharomyces cerevisiae, Schizosaccharomyces pombe; source RHEA
CL(16:0/15:0cyclo/15:0cyclo/17:0cycw7c) => 2-MLCL(16:0/15:0cyclo/15:0cyclo/0:0); enzyme: Cardiolipin-specific deacylase 1, mitochondrial; found in 2 microbes, among them Saccharomyces cerevisiae, Schizosaccharomyces pombe; source RHEA
CL(16:0/15:0cyclo/15:0cyclo/18:1(9Z)) => 2-MLCL(16:0/0:0/15:0cyclo/18:1(9Z)); enzyme: Cardiolipin-specific deacylase 1, mitochondrial; found in 2 microbes, among them Saccharomyces cerevisiae, Schizosaccharomyces pombe; source RHEA
CL(16:0/15:0cyclo/15:0cyclo/19:0cycv8c) => 2-MLCL(16:0/15:0cyclo/15:0cyclo/0:0); enzyme: Cardiolipin-specific deacylase 1, mitochondrial; found in 2 microbes, among them Saccharomyces cerevisiae, Schizosaccharomyces pombe; source RHEA
CL(16:0/15:0cyclo/16:0/16:0) => 2-MLCL(16:0/0:0/16:0/16:0); enzyme: Cardiolipin-specific deacylase 1, mitochondrial; found in 2 microbes, among them Saccharomyces cerevisiae, Schizosaccharomyces pombe; source RHEA
CL(16:0/15:0cyclo/16:0/16:1(9Z)) => 2-MLCL(16:0/0:0/16:0/16:1(9Z)); enzyme: Cardiolipin-specific deacylase 1, mitochondrial; found in 2 microbes, among them Saccharomyces cerevisiae, Schizosaccharomyces pombe; source RHEA
CL(16:0/15:0cyclo/16:0/17:0cycw7c) => 2-MLCL(16:0/15:0cyclo/16:0/0:0); enzyme: Cardiolipin-specific deacylase 1, mitochondrial; found in 2 microbes, among them Saccharomyces cerevisiae, Schizosaccharomyces pombe; source RHEA
CL(16:0/15:0cyclo/16:0/18:1(9Z)) => 2-MLCL(16:0/0:0/16:0/18:1(9Z)); enzyme: Cardiolipin-specific deacylase 1, mitochondrial; found in 2 microbes, among them Saccharomyces cerevisiae, Schizosaccharomyces pombe; source RHEA
CL(16:0/15:0cyclo/16:0/19:0cycv8c) => 2-MLCL(16:0/0:0/16:0/19:0cycv8c); enzyme: Cardiolipin-specific deacylase 1, mitochondrial; found in 2 microbes, among them Saccharomyces cerevisiae, Schizosaccharomyces pombe; source RHEA
CL(16:0/15:0cyclo/16:1(9Z)/15:0cyclo) => 2-MLCL(16:0/0:0/16:1(9Z)/15:0cyclo); enzyme: Cardiolipin-specific deacylase 1, mitochondrial; found in 2 microbes, among them Saccharomyces cerevisiae, Schizosaccharomyces pombe; source RHEA
CL(16:0/15:0cyclo/16:1(9Z)/16:0) => 2-MLCL(16:0/0:0/16:1(9Z)/16:0); enzyme: Cardiolipin-specific deacylase 1, mitochondrial; found in 2 microbes, among them Saccharomyces cerevisiae, Schizosaccharomyces pombe; source RHEA
CL(16:0/15:0cyclo/16:1(9Z)/16:1(9Z)) => 2-MLCL(16:0/0:0/16:1(9Z)/16:1(9Z)); enzyme: Cardiolipin-specific deacylase 1, mitochondrial; found in 2 microbes, among them Saccharomyces cerevisiae, Schizosaccharomyces pombe; source RHEA
CL(16:0/15:0cyclo/17:0cycw7c/15:0cyclo) => 2-MLCL(16:0/15:0cyclo/17:0cycw7c/0:0); enzyme: Cardiolipin-specific deacylase 1, mitochondrial; found in 2 microbes, among them Saccharomyces cerevisiae, Schizosaccharomyces pombe; source RHEA
CL(16:0/15:0cyclo/17:0cycw7c/16:0) => 2-MLCL(16:0/15:0cyclo/17:0cycw7c/0:0); enzyme: Cardiolipin-specific deacylase 1, mitochondrial; found in 2 microbes, among them Saccharomyces cerevisiae, Schizosaccharomyces pombe; source RHEA
CL(16:0/15:0cyclo/17:0cycw7c/17:0cycw7c) => 2-MLCL(16:0/15:0cyclo/17:0cycw7c/0:0); enzyme: Cardiolipin-specific deacylase 1, mitochondrial; found in 2 microbes, among them Saccharomyces cerevisiae, Schizosaccharomyces pombe; source RHEA
CL(16:0/15:0cyclo/18:1(9Z)/15:0cyclo) => 2-MLCL(16:0/0:0/18:1(9Z)/15:0cyclo); enzyme: Cardiolipin-specific deacylase 1, mitochondrial; found in 2 microbes; source RHEA
CL(16:0/15:0cyclo/18:1(9Z)/16:0) => 2-MLCL(16:0/0:0/18:1(9Z)/16:0); enzyme: Cardiolipin-specific deacylase 1, mitochondrial; found in 2 microbes, among them Saccharomyces cerevisiae, Schizosaccharomyces pombe; source RHEA
CL(16:0/15:0cyclo/18:1(9Z)/18:1(9Z)) => 2-MLCL(16:0/0:0/18:1(9Z)/18:1(9Z)); enzyme: Cardiolipin-specific deacylase 1, mitochondrial; found in 2 microbes, among them Saccharomyces cerevisiae, Schizosaccharomyces pombe; source RHEA
CL(16:0/15:0cyclo/19:0cycv8c/15:0cyclo) => 2-MLCL(16:0/15:0cyclo/19:0cycv8c/0:0); enzyme: Cardiolipin-specific deacylase 1, mitochondrial; found in 2 microbes, among them Saccharomyces cerevisiae, Schizosaccharomyces pombe; source RHEA
CL(16:0/15:0cyclo/19:0cycv8c/16:0) => 2-MLCL(16:0/15:0cyclo/19:0cycv8c/0:0); enzyme: Cardiolipin-specific deacylase 1, mitochondrial; found in 2 microbes, among them Saccharomyces cerevisiae, Schizosaccharomyces pombe; source RHEA
CL(16:0/15:0cyclo/19:0cycv8c/19:0cycv8c) => 2-MLCL(16:0/15:0cyclo/19:0cycv8c/0:0); enzyme: Cardiolipin-specific deacylase 1, mitochondrial; found in 2 microbes, among them Saccharomyces cerevisiae, Schizosaccharomyces pombe; source RHEA
CL(16:0/16:0/14:0/14:0) => 2-MLCL(16:0/16:0/14:0/0:0); enzyme: Cardiolipin-specific deacylase 1, mitochondrial; found in 2 microbes, among them Saccharomyces cerevisiae, Schizosaccharomyces pombe; source RHEA
CL(16:0/16:0/14:0/16:1(9Z)) => 2-MLCL(16:0/16:0/14:0/0:0); enzyme: Cardiolipin-specific deacylase 1, mitochondrial; found in 2 microbes, among them Saccharomyces cerevisiae, Schizosaccharomyces pombe; source RHEA
CL(16:0/16:0/14:0/17:0cycw7c) => 2-MLCL(16:0/16:0/14:0/0:0); enzyme: Cardiolipin-specific deacylase 1, mitochondrial; found in 2 microbes, among them Saccharomyces cerevisiae, Schizosaccharomyces pombe; source RHEA
CL(16:0/16:0/14:0/18:1(9Z)) => 2-MLCL(16:0/0:0/14:0/18:1(9Z)); enzyme: Cardiolipin-specific deacylase 1, mitochondrial; found in 2 microbes, among them Saccharomyces cerevisiae, Schizosaccharomyces pombe; source RHEA
CL(16:0/16:0/14:0/19:0cycv8c) => 2-MLCL(16:0/16:0/14:0/0:0); enzyme: Cardiolipin-specific deacylase 1, mitochondrial; found in 2 microbes, among them Saccharomyces cerevisiae, Schizosaccharomyces pombe; source RHEA
CL(16:0/16:0/16:0/16:0) => 2-MLCL(16:0/0:0/16:0/16:0); enzyme: Cardiolipin-specific deacylase 1, mitochondrial; found in 2 microbes, among them Saccharomyces cerevisiae, Schizosaccharomyces pombe; source RHEA
CL(16:0/16:0/16:0/16:1(11Z)) => 2-MLCL(16:0/0:0/16:0/16:1(11Z)); enzyme: Cardiolipin-specific deacylase 1, mitochondrial; found in 2 microbes, among them Saccharomyces cerevisiae, Schizosaccharomyces pombe; source RHEA
CL(16:0/16:0/16:0/16:1(9Z)) => 2-MLCL(16:0/0:0/16:0/16:1(9Z)); enzyme: Cardiolipin-specific deacylase 1, mitochondrial; found in 2 microbes, among them Saccharomyces cerevisiae, Schizosaccharomyces pombe; source RHEA
CL(16:0/16:0/16:0/17:0cycw7c) => 2-MLCL(16:0/16:0/16:0/17:0cycw7c); enzyme: Cardiolipin-specific deacylase 1, mitochondrial; found in 2 microbes, among them Saccharomyces cerevisiae, Schizosaccharomyces pombe; source RHEA
CL(16:0/16:0/16:0/18:0) => 2-MLCL(16:0/0:0/16:0/18:0); enzyme: Cardiolipin-specific deacylase 1, mitochondrial; found in 2 microbes, among them Saccharomyces cerevisiae, Schizosaccharomyces pombe; source RHEA
CL(16:0/16:0/16:0/18:1(11Z)) => 2-MLCL(16:0/0:0/16:0/18:1(11Z)); enzyme: Cardiolipin-specific deacylase 1, mitochondrial; found in 2 microbes, among them Saccharomyces cerevisiae, Schizosaccharomyces pombe; source RHEA
CL(16:0/16:0/16:0/22:1(9Z)) => 2-MLCL(16:0/0:0/16:0/22:1(9Z)); enzyme: Cardiolipin-specific deacylase 1, mitochondrial; found in 2 microbes, among them Saccharomyces cerevisiae, Schizosaccharomyces pombe; source RHEA
CL(16:0/16:0/16:0/24:0) => 2-MLCL(16:0/0:0/16:0/24:0); enzyme: Cardiolipin-specific deacylase 1, mitochondrial; found in 2 microbes, among them Saccharomyces cerevisiae, Schizosaccharomyces pombe; source RHEA
CL(16:0/16:0/16:0/24:1(11Z)) => 2-MLCL(16:0/0:0/16:0/24:1(11Z)); enzyme: Cardiolipin-specific deacylase 1, mitochondrial; found in 2 microbes, among them Saccharomyces cerevisiae, Schizosaccharomyces pombe; source RHEA
CL(16:0/16:0/16:0/24:1(9Z)) => 2-MLCL(16:0/0:0/16:0/24:1(9Z)); enzyme: Cardiolipin-specific deacylase 1, mitochondrial; found in 2 microbes, among them Saccharomyces cerevisiae, Schizosaccharomyces pombe; source RHEA
CL(16:0/16:0/16:1(11Z)/18:0) => 2-MLCL(16:0/0:0/16:1(11Z)/18:0); enzyme: Cardiolipin-specific deacylase 1, mitochondrial; found in 2 microbes, among them Saccharomyces cerevisiae, Schizosaccharomyces pombe; source RHEA
CL(16:0/16:0/16:1(11Z)/18:1(11Z)) => 2-MLCL(16:0/0:0/16:1(11Z)/18:1(11Z)); enzyme: Cardiolipin-specific deacylase 1, mitochondrial; found in 2 microbes, among them Saccharomyces cerevisiae, Schizosaccharomyces pombe; source RHEA
CL(16:0/16:0/16:1(11Z)/18:1(9Z)) => 2-MLCL(16:0/0:0/16:1(11Z)/18:1(9Z)); enzyme: Cardiolipin-specific deacylase 1, mitochondrial; found in 2 microbes, among them Saccharomyces cerevisiae, Schizosaccharomyces pombe; source RHEA
CL(16:0/16:0/16:1(11Z)/20:0) => 2-MLCL(16:0/0:0/16:1(11Z)/20:0); enzyme: Cardiolipin-specific deacylase 1, mitochondrial; found in 2 microbes, among them Saccharomyces cerevisiae, Schizosaccharomyces pombe; source RHEA
CL(16:0/16:0/16:1(11Z)/20:1(11Z)) => 2-MLCL(16:0/0:0/16:1(11Z)/20:1(11Z)); enzyme: Cardiolipin-specific deacylase 1, mitochondrial; found in 2 microbes, among them Saccharomyces cerevisiae, Schizosaccharomyces pombe; source RHEA
CL(16:0/16:0/16:1(11Z)/20:1(13Z)) => 2-MLCL(16:0/0:0/16:1(11Z)/20:1(13Z)); enzyme: Cardiolipin-specific deacylase 1, mitochondrial; found in 2 microbes, among them Saccharomyces cerevisiae, Schizosaccharomyces pombe; source RHEA
CL(16:0/16:0/16:1(11Z)/22:0) => 2-MLCL(16:0/0:0/16:1(11Z)/22:0); enzyme: Cardiolipin-specific deacylase 1, mitochondrial; found in 2 microbes; source RHEA
CL(16:0/16:0/16:1(11Z)/22:1(11Z)) => 2-MLCL(16:0/0:0/16:1(11Z)/22:1(11Z)); enzyme: Cardiolipin-specific deacylase 1, mitochondrial; found in 2 microbes, among them Saccharomyces cerevisiae, Schizosaccharomyces pombe; source RHEA
CL(16:0/16:0/16:1(11Z)/22:1(9Z)) => 2-MLCL(16:0/0:0/16:1(11Z)/22:1(9Z)); enzyme: Cardiolipin-specific deacylase 1, mitochondrial; found in 2 microbes, among them Saccharomyces cerevisiae, Schizosaccharomyces pombe; source RHEA
CL(16:0/16:0/16:1(11Z)/24:0) => 2-MLCL(16:0/0:0/16:1(11Z)/24:0); enzyme: Cardiolipin-specific deacylase 1, mitochondrial; found in 2 microbes, among them Saccharomyces cerevisiae, Schizosaccharomyces pombe; source RHEA
CL(16:0/16:0/16:1(11Z)/24:1(11Z)) => 2-MLCL(16:0/0:0/16:1(11Z)/24:1(11Z)); enzyme: Cardiolipin-specific deacylase 1, mitochondrial; found in 2 microbes, among them Saccharomyces cerevisiae, Schizosaccharomyces pombe; source RHEA
CL(16:0/16:0/16:1(11Z)/24:1(9Z)) => 2-MLCL(16:0/0:0/16:1(11Z)/24:1(9Z)); enzyme: Cardiolipin-specific deacylase 1, mitochondrial; found in 2 microbes, among them Saccharomyces cerevisiae, Schizosaccharomyces pombe; source RHEA
CL(16:0/16:0/16:1(9Z)/14:0) => 2-MLCL(16:0/0:0/16:1(9Z)/14:0); enzyme: Cardiolipin-specific deacylase 1, mitochondrial; found in 2 microbes, among them Saccharomyces cerevisiae, Schizosaccharomyces pombe; source RHEA
CL(16:0/16:0/16:1(9Z)/15:0cyclo) => 2-MLCL(16:0/16:0/16:1(9Z)/0:0); enzyme: Cardiolipin-specific deacylase 1, mitochondrial; found in 2 microbes, among them Saccharomyces cerevisiae, Schizosaccharomyces pombe; source RHEA
CL(16:0/16:0/16:1(9Z)/16:0) => 2-MLCL(16:0/0:0/16:1(9Z)/16:0); enzyme: Cardiolipin-specific deacylase 1, mitochondrial; found in 2 microbes, among them Saccharomyces cerevisiae, Schizosaccharomyces pombe; source RHEA
CL(16:0/16:0/16:1(9Z)/16:1(9Z)) => 2-MLCL(16:0/0:0/16:1(9Z)/16:1(9Z)); enzyme: Cardiolipin-specific deacylase 1, mitochondrial; found in 2 microbes, among them Saccharomyces cerevisiae, Schizosaccharomyces pombe; source RHEA
CL(16:0/16:0/16:1(9Z)/17:0cycw7c) => 2-MLCL(16:0/16:0/16:1(9Z)/0:0); enzyme: Cardiolipin-specific deacylase 1, mitochondrial; found in 2 microbes, among them Saccharomyces cerevisiae, Schizosaccharomyces pombe; source RHEA
CL(16:0/16:0/16:1(9Z)/18:0) => 2-MLCL(16:0/0:0/16:1(9Z)/18:0); enzyme: Cardiolipin-specific deacylase 1, mitochondrial; found in 2 microbes, among them Saccharomyces cerevisiae, Schizosaccharomyces pombe; source RHEA
CL(16:0/16:0/16:1(9Z)/18:1(11Z)) => 2-MLCL(16:0/0:0/16:1(9Z)/18:1(11Z)); enzyme: Cardiolipin-specific deacylase 1, mitochondrial; found in 2 microbes, among them Saccharomyces cerevisiae, Schizosaccharomyces pombe; source RHEA
CL(16:0/16:0/16:1(9Z)/18:1(9Z)) => 2-MLCL(16:0/0:0/16:1(9Z)/18:1(9Z)); enzyme: Cardiolipin-specific deacylase 1, mitochondrial; found in 2 microbes, among them Saccharomyces cerevisiae, Schizosaccharomyces pombe; source RHEA
CL(16:0/16:0/16:1(9Z)/19:0cycv8c) => 2-MLCL(16:0/16:0/16:1(9Z)/0:0); enzyme: Cardiolipin-specific deacylase 1, mitochondrial; found in 2 microbes, among them Saccharomyces cerevisiae, Schizosaccharomyces pombe; source RHEA
CL(16:0/16:0/16:1(9Z)/20:0) => 2-MLCL(16:0/0:0/16:1(9Z)/20:0); enzyme: Cardiolipin-specific deacylase 1, mitochondrial; found in 2 microbes, among them Saccharomyces cerevisiae, Schizosaccharomyces pombe; source RHEA
CL(16:0/16:0/16:1(9Z)/20:1(11Z)) => 2-MLCL(16:0/0:0/16:1(9Z)/20:1(11Z)); enzyme: Cardiolipin-specific deacylase 1, mitochondrial; found in 2 microbes, among them Saccharomyces cerevisiae, Schizosaccharomyces pombe; source RHEA
CL(16:0/16:0/16:1(9Z)/20:1(13Z)) => 2-MLCL(16:0/0:0/16:1(9Z)/20:1(13Z)); enzyme: Cardiolipin-specific deacylase 1, mitochondrial; found in 2 microbes, among them Saccharomyces cerevisiae, Schizosaccharomyces pombe; source RHEA
CL(16:0/16:0/16:1(9Z)/22:0) => 2-MLCL(16:0/0:0/16:1(9Z)/22:0); enzyme: Cardiolipin-specific deacylase 1, mitochondrial; found in 2 microbes, among them Saccharomyces cerevisiae, Schizosaccharomyces pombe; source RHEA
CL(16:0/16:0/16:1(9Z)/22:1(11Z)) => 2-MLCL(16:0/0:0/16:1(9Z)/22:1(11Z)); enzyme: Cardiolipin-specific deacylase 1, mitochondrial; found in 2 microbes, among them Saccharomyces cerevisiae, Schizosaccharomyces pombe; source RHEA
CL(16:0/16:0/16:1(9Z)/22:1(9Z)) => 2-MLCL(16:0/0:0/16:1(9Z)/22:1(9Z)); enzyme: Cardiolipin-specific deacylase 1, mitochondrial; found in 2 microbes; source RHEA
CL(16:0/16:0/16:1(9Z)/24:0) => 2-MLCL(16:0/0:0/16:1(9Z)/24:0); enzyme: Cardiolipin-specific deacylase 1, mitochondrial; found in 2 microbes, among them Saccharomyces cerevisiae, Schizosaccharomyces pombe; source RHEA
CL(16:0/16:0/16:1(9Z)/24:1(11Z)) => 2-MLCL(16:0/0:0/16:1(9Z)/24:1(11Z)); enzyme: Cardiolipin-specific deacylase 1, mitochondrial; found in 2 microbes, among them Saccharomyces cerevisiae, Schizosaccharomyces pombe; source RHEA
CL(16:0/16:0/16:1(9Z)/24:1(9Z)) => 2-MLCL(16:0/0:0/16:1(9Z)/24:1(9Z)); enzyme: Cardiolipin-specific deacylase 1, mitochondrial; found in 2 microbes, among them Saccharomyces cerevisiae, Schizosaccharomyces pombe; source RHEA
CL(16:0/16:0/17:0cycw7c/14:0) => 2-MLCL(16:0/16:0/17:0cycw7c/0:0); enzyme: Cardiolipin-specific deacylase 1, mitochondrial; found in 2 microbes, among them Saccharomyces cerevisiae, Schizosaccharomyces pombe; source RHEA
CL(16:0/16:0/17:0cycw7c/15:0cyclo) => 2-MLCL(16:0/16:0/17:0cycw7c/0:0); enzyme: Cardiolipin-specific deacylase 1, mitochondrial; found in 2 microbes, among them Saccharomyces cerevisiae, Schizosaccharomyces pombe; source RHEA
CL(16:0/16:0/17:0cycw7c/16:0) => 2-MLCL(16:0/16:0/17:0cycw7c/0:0); enzyme: Cardiolipin-specific deacylase 1, mitochondrial; found in 2 microbes, among them Saccharomyces cerevisiae, Schizosaccharomyces pombe; source RHEA

Reaction type: Deacylation